Pathway figure: Progress in the Management of Malignant Pleural Mesothelioma in 2017.
Paper: Progress in the Management of Malignant Pleural Mesothelioma in 2017. Amanda J. McCambridge, et al. J Thorac Oncol. 2018 May;13(5):606-623. PMC6544834, Figure 1
Text mining of the figure suggests these Homo sapiens genes: PTEN, NF2, EZH2, BAP1, TP53, MDM2

Caption: The NF2 gene encodes the merlin protein, which regulates the Hippo pathway. Loss of NF2 function leads to inactivation of the Hippo pathway, activation of the YAP transcriptional coactivator, ultimately promoting cell proliferation and survival. Defactinib is a focal adhesion kinase (FAK) inhibitor created for potential action on the NF2 pathway, but was unsuccessful in MPM treatment.PTEN is a negative regulator of the PI3K/AKT pathway, and loss of PTEN function results in over activation of this pathway, leading to cell growth and proliferation.BAP1 is a tumor suppressor gene. Without it, the EZH2 component of the PRC2 complex is activated, leading to tri-methylation of Histone 3 Lysine 27 (H3K27), and ultimately malignant transformation. Tazemetostat is an EZH2 inhibitor.CDK2NA encodes p14ARF and p16INK4a. p14ARF interacts with MDM2, resulting in MDM2 degradation and ultimate activation of p53 Loss of p14ARF expression increases MDM2 levels, decreasing p53 function, resulting in increased cell survival. p16INK4a is essential in hyperphosphorylation and subsequent inhibition of the retinoblastoma pathway. Loss of this cyclin-dependent kinase inhibitor leads to unchecked activation of the retinoblastoma pathway and ultimately cell cycle progression.TP53 encodes p53, and loss of this results in loss of p53 and subsequent cell proliferation and survival.
